A glycan

## Properties
  Mass: 1475.3 (Cer)
  Composition: (Gal)2 (GalNAc)2 (Glc)1 (Neu5Ac)2 (Cer)1

The glycan described above: IVGalNAcb,IV3NeuAc,II3NeuAc-Gg4-Cer
KEGG glycan G04377
Also called: (Gal)2 (GalNAc)2 (Glc)1 (Neu5Ac)2 (Cer)1

## Cross-references
  CCSD
  GlyTouCan: G89393WA
  JCGGDB: JCGG-STR007855
